MNXR116236: reaction in the MetaNetX namespace

Reaction: dichloromethane + a reduced two electron carrier = chloromethane + chloride + Acceptor
Not balanced or not checked.
Compounds:
- dichloromethane (MNXM3262; chebi:15767), CH2Cl2, charge 0, SMILES [H]C([H])(Cl)Cl
- a reduced two electron carrier (MNXM36; metacycM:Donor-H2), H4*, charge 0, SMILES [H][*]([H])([H])[H]
- chloromethane (MNXM5084; chebi:36014), CH3Cl, charge 0, SMILES [H]C([H])([H])Cl
- chloride (MNXM735978; chebi:17996), Cl, charge -1, SMILES [Cl-]
- Acceptor (MNXM8975; keggC:C00028)

The same reaction in each source database:
- MetaCyc R527-RXN: dichloromethane + a reduced two electron carrier => methyl chloride + chloride + an oxidized electron carrier + H+
- ModelSEED rxn42652: Dichloromethane + Donor-H2 = H+ + Cl- + Methyl chloride + Acceptor
